Protoporphyrin-IX biosynthesis in Ignicoccus hospitalis (strain KIN4/I / DSM 18386 / JCM 14125)

Class: Porphyrin-containing compound metabolism

Sub-pathway: 5-aminolevulinate from L-glutamyl-tRNA(Glu)
Step 1 of 2: Glutamyl-tRNA reductase, gene hemA (Igni_0512), UniProt A8A9U3, EC 1.2.1.70
  (S)-4-amino-5-oxopentanoate + tRNA(Glu) + NADP(+) = L-glutamyl-tRNA(Glu) + NADPH + H(+) [RHEA:12344]
  Evidence for the pathway: by sequence model
Step 2 of 2: Glutamate-1-semialdehyde 2,1-aminomutase, gene hemL (Igni_0683), UniProt A8AAB3, EC 5.4.3.8
  (S)-4-amino-5-oxopentanoate = 5-aminolevulinate [RHEA:14265]
  Cofactors: pyridoxal 5'-phosphate
  Location: Cytoplasm
  Evidence for the pathway: by sequence model

Sub-pathway: coproporphyrinogen-III from 5-aminolevulinate
Step 2 of 4: Probable porphobilinogen deaminase, gene hemC (Igni_0684), UniProt A8AAB4, EC 2.5.1.61
  4 porphobilinogen + H2O = hydroxymethylbilane + 4 NH4(+) [RHEA:13185]
  Cofactors: dipyrromethane
  Evidence for the pathway: by sequence model
